One subsystem of Ankrah2021 - Genome scale metabolic model of Drosophila gut microbe Acetobacter tropicalis (BioModels MODEL2002040004), a genome-scale metabolic model of Acetobacter tropicalis: 6 reactions and 6 genes.

- ADP + dCTP <=> ATP + dCDP in the cytoplasm. Nucleoside-diphosphate kinase (ATP:dCDP) (EC 2.7.4.6), encoded by AtDm6_3279.
- ATP + dTMP <=> ADP + dTDP in the cytoplasm. DTMP kinase (EC 2.7.4.9), encoded by AtDm6_2946.
- ATP + dTDP <=> ADP + dTTP in the cytoplasm. Nucleoside-diphosphate kinase (ATP:dTDP) (EC 2.7.4.6), encoded by AtDm6_3279.
- Reduced thioredoxin + UDP => dUDP + H2O + Oxidized thioredoxin in the cytoplasm. Ribonucleoside-diphosphate reductase (UDP) (EC 1.17.4.1), encoded by AtDm6_2837 or AtDm6_2836.
- ATP + dUDP <=> ADP + dUTP in the cytoplasm. Nucleoside-diphosphate kinase (ATP:dUDP) (EC 2.7.4.6), encoded by AtDm6_3279.
- dUTP + H2O => dUMP + H+ + Diphosphate in the cytoplasm. DUTP diphosphatase (EC 3.6.1.23), encoded by AtDm6_3049 or AtDm6_2938.

Genes: AtDm6_3279, AtDm6_2946, AtDm6_2837, AtDm6_2836, AtDm6_3049, AtDm6_2938

Subsystem: Pyrimidine metabolism (deoxyribonucleotide de novo biosynthesis)